Participants:
- (2E,5Z)-tetradecadienoyl-CoA [(2E,5Z)-tetradecadienoyl-CoA(4−)]: CHEBI:87701; formula C35H54N7O17P3S, charge -4; SMILES CCCCCCCC/C=C\C/C=C/C(=O)SCCNC(=O)CCNC(=O)[C@H](O)C(C)(C)COP(=O)([O-])OP(=O)([O-])OC[C@H]1O[C@@H](n2cnc3c(N)ncnc32)[C@H](O)[C@@H]1OP(=O)([O-])[O-]
- H2O [water]: CHEBI:15377; formula H2O, charge 0; SMILES O
- (3S)-hydroxy-(5Z-tetradecenoyl)-CoA [(3S,5Z)-3-hydroxytetradec-5-enoyl-CoA(4−)]: CHEBI:87705; formula C35H56N7O18P3S, charge -4; SMILES CCCCCCCC/C=C\C[C@H](O)CC(=O)SCCNC(=O)CCNC(=O)[C@H](O)C(C)(C)COP(=O)([O-])OP(=O)([O-])OC[C@H]1O[C@@H](n2cnc3c(N)ncnc32)[C@H](O)[C@@H]1OP(=O)([O-])[O-]
Reaction SMILES (left to right): CCCCCCCC/C=C\C/C=C/C(=O)SCCNC(=O)CCNC(=O)[C@H](O)C(C)(C)COP(=O)([O-])OP(=O)([O-])OC[C@H]1O[C@@H](N2C=NC3=C2N=CN=C3N)[C@H](O)[C@@H]1OP(=O)([O-])[O-].[H]O[H]>>CCCCCCCC/C=C\C[C@H](O)CC(=O)SCCNC(=O)CCNC(=O)[C@H](O)C(C)(C)COP(=O)([O-])OP(=O)([O-])OC[C@H]1O[C@@H](N2C=NC3=C2N=CN=C3N)[C@H](O)[C@@H]1OP(=O)([O-])[O-]
Status: approved, chemically balanced.

Enzymes curated in Swiss-Prot (4 proteins, 4 organisms):
- Homo sapiens (Human): HADHA, Trifunctional enzyme subunit alpha, mitochondrial (P40939; physiological direction left-to-right; curator inference; PMID:1550553, PMID:38372965, PMID:8135828, PMID:8163672)
- Mus musculus (Mouse): Hadha, Trifunctional enzyme subunit alpha, mitochondrial (Q8BMS1; physiological direction left-to-right; by similarity)
- Rattus norvegicus (Rat): Hadha, Trifunctional enzyme subunit alpha, mitochondrial (Q64428; physiological direction left-to-right; by similarity)
- Sus scrofa (Pig): HADHA, Trifunctional enzyme subunit alpha, mitochondrial (Q29554; physiological direction left-to-right; by similarity)

These participants make up RHEA:47452: (2E,5Z)-tetradecadienoyl-CoA + H2O = (3S)-hydroxy-(5Z-tetradecenoyl)-CoA
Gene Ontology function: GO:0018812 3-hydroxyacyl-CoA dehydratase activity
Cross-references: EcoCyc RXN0-5393; MetaCyc RXN0-5393
Specific form of: a long-chain (3S)-3-hydroxy fatty acyl-CoA = a long-chain (2E)-enoyl-CoA + H2O (RHEA:78915)
